Ligand: BrP-LPA
Type: synthetic organic

Targets:
1. LPA1 receptor [LPAR1] (antagonist; pIC50 5.3; human; PMID 19509223)
2. LPA1 receptor [LPAR1] (antagonist; pKi 6.1; human; PMID 19509223)
3. LPA2 receptor [Lpar2] (antagonist; pKi 6.6; mouse; PMID 19509223)
4. LPA2 receptor [Lpar2] (antagonist; pIC50 6.3; mouse; PMID 19509223)